NDUFAB1, NADH dehydrogenase (ubiquinone) 1, alpha/beta subcomplex, 1, 8kDa (Macaca mulatta)
============================================================

Lipid-related gene in the LIPID MAPS Proteome Database (LMP014404). Gene ID 715222. UniProt F6PU89.

Map Location: chromosome:15
Function: Carrier of the growing fatty acid chain in fatty acid biosynthesis.
Similarity: Contains 1 acyl carrier domain.
KEGG pathways: Alzheimer's disease; Huntington's disease; Metabolic pathways; NADH dehydrogenase (ubiquinone) 1 alpha subcomplex; Non-alcoholic fatty liver disease (NAFLD); Oxidative phosphorylation; Parkinson's disease
GO process: fatty acid biosynthetic process (IEA)
Domains: Acyl carrier protein (ACP); Acyl carrier protein-like